Organism: Photorhabdus luminescens subsp. laumondii TTO1
Source: RegPrecise 3
Regulator type: Transcription factor
Regulation mode: repressor
Size: 5 genes in 3 operons
Method: comparative genomics reconstruction; positions are relative to the first gene's start codon

Regulated operons:
- glpD. Site: TGAGCGAAAACGAGCA at -50 (score 4.7). Genes: glpD (plu0194): aerobic glycerol-3-phosphate dehydrogenase.
- glpT-glpQ. Site: TTTTCGTTATGGAAAA at -109 (score 4.3). Genes: glpT (plu4119): glycerol-3-phosphate transporter; glpQ (plu4120): glycerophosphoryl diester phosphodiesterase.
- glpF-glpK. Site: CGCGCATTAACGATAA at -97 (score 4.6). Genes: glpF (plu4767): glycerol uptake facilitator protein; glpK (plu4768): glycerol kinase.

Regulon: GlpR regulon
Biological process: Glycerol utilization
Effector: Glycerol 3-phosphate
Regulator family: DeoR
Regulator locus tag: plu0195
Regulog: GlpR - Enterobacteriales
